Protein O-linked-mannose beta-1,2-N-acetylglucosaminyltransferase 1 (gene POMGNT1, UniProt Q5EAB6, BMDBP00651)

Organism: Bos taurus
Type: enzyme
EC: 2.4.1.-
General function: Involved in alpha-1,3-mannosylglycoprotein 2-beta-N-ace
Specific function: Participates in O-mannosyl glycosylation by catalyzing the addition of N-acetylglucosamine to O-linked mannose on glycoproteins. Catalyzes the synthesis of the GlcNAc(beta1-2)Man(alpha1-)O-Ser/Thr moiety on alpha-dystroglycan and other O-mannosylated proteins, providing the necessary basis for the addition of further carbohydrate moieties. Is specific for alpha linked terminal mannose.

Associated metabolites:
N-Acetyl-D-glucosamine; Uridine diphosphate-N-acetylglucosamine; Manganese; Chitin

Pathways:
Protein glycosylation; Protein modification